Subunit: NOX5
Organism: Homo sapiens

Complexes listed under this subunit:
1. NOX5 x2 [PDB; PDB:8u87, PDB:8u7y, PDB:8u86, PDB:8u85]